MNXR204909: reaction in the MetaNetX namespace

Reaction: alpha-D-galactose [side 1] + Na(+) [side 1] = alpha-D-galactose [side 2] + Na(+) [side 2]
Mass and charge balanced. Transport between compartments.
Compounds:
- alpha-D-galactose (MNXM1364486; chebi:28061), C6H12O6, charge 0, SMILES OC[C@H]1O[C@H](O)[C@H](O)[C@@H](O)[C@H]1O
- Na(+) (MNXM27; chebi:29101), Na, charge 1, SMILES [Na+]

The same reaction in each source database:
- VMH GALt4: Sodium [extracellular] + D-Galactose [extracellular] => Sodium [cytosol] + D-Galactose [cytosol]
